Reaction: flavan-3-ol:NADP+ oxidoreductase
KEGG reaction R06542

## Equation
(-)-Epicatechin + 2 NADP+ <=> Cyanidin + 2 NADPH + H+

## Compounds
  NADPH (C00005, C21H30N7O17P3)
  NADP+ (C00006, C21H29N7O17P3)
  H+ (C00080, H)
  Cyanidin (C05905, C15H11O6)
  (-)-Epicatechin (C09727, C15H14O6)

## Substrate-product pairs
  NADPH / NADP+ (RC00001)
  Cyanidin / (-)-Epicatechin (RC01553)

## Pathways
  Flavonoid biosynthesis (map00941)
  Metabolic pathways (map01100)
  Biosynthesis of secondary metabolites (map01110)

## Enzymes
  anthocyanidin reductase [(2R,3R)-flavan-3-ol-forming] (EC 1.3.1.77)

## Orthologs
  anthocyanidin reductase (ANR, K08695): Arabidopsis BAN

## Comment
  anthocyanidin reductase
  BANYULS
